MNXR204275: reaction in the MetaNetX namespace

Reaction: Atorvastatin-ether-glucuronide -G1 [side 1] = Atorvastatin-ether-glucuronide -G1 [side 2]
Mass and charge balanced. Transport between compartments.
Compounds:
- Atorvastatin-ether-glucuronide -G1 (MNXM744659; biggM:atvethgluc), C45H51FN2O17, charge 0, SMILES CC(C)C1=C(C(=O)NC2=CC=CC=C2)C(C2=CC=CC=C2)=C(C2=CC=C(F)C=C2)N1CCC(CC(CC(=O)O)OC1OC(C(=O)O)C(O)C(O)C1O)OC1OC(C(=O)O)C(O)C(O)C1O

The same reaction in each source database:
- VMH ATVETHGLUCt: atorvastatin-ether-glucuronide -G1 [extracellular] => atorvastatin-ether-glucuronide -G1 [cytosol]
- VMH ATVETHGLUCtex: atorvastatin-ether-glucuronide -G1 [extracellular] => atorvastatin-ether-glucuronide -G1 [periplasm]
